RHEA:59928: erythritol + NADP(+) = D-erythrose + NADPH + H(+)

Left side:
- erythritol: CHEBI:17113; formula C4H10O4, charge 0; SMILES OC[C@@H](O)[C@@H](O)CO
- NADP(+) [NADP(3−)]: CHEBI:58349; formula C21H25N7O17P3, charge -3; SMILES NC(=O)c1ccc[n+]([C@@H]2O[C@H](COP(=O)([O-])OP(=O)([O-])OC[C@H]3O[C@@H](n4cnc5c(N)ncnc54)[C@H](OP(=O)([O-])[O-])[C@@H]3O)[C@@H](O)[C@H]2O)c1
Right side:
- D-erythrose: CHEBI:27904; formula C4H8O4, charge 0; SMILES O=C[C@H](O)[C@H](O)CO
- NADPH [NADPH(4−)]: CHEBI:57783; formula C21H26N7O17P3, charge -4; SMILES NC(=O)C1=CN([C@@H]2O[C@H](COP(=O)([O-])OP(=O)([O-])OC[C@H]3O[C@@H](n4cnc5c(N)ncnc54)[C@H](OP(=O)([O-])[O-])[C@@H]3O)[C@@H](O)[C@H]2O)C=CC1
- H(+) [hydron]: CHEBI:15378; formula H, charge 1; SMILES [H+]
Reaction SMILES (left to right): OC[C@@H](O)[C@@H](O)CO.NC(=O)C1=CC=C[N+]([C@@H]2O[C@H](COP(=O)([O-])OP(=O)([O-])OC[C@H]3O[C@@H](N4C=NC5=C4N=CN=C5N)[C@H](OP(=O)([O-])[O-])[C@@H]3O)[C@@H](O)[C@H]2O)=C1>>O=C[C@H](O)[C@H](O)CO.NC(=O)C1=CN([C@@H]2O[C@H](COP(=O)([O-])OP(=O)([O-])OC[C@H]3O[C@@H](N4C=NC5=C4N=CN=C5N)[C@H](OP(=O)([O-])[O-])[C@@H]3O)[C@@H](O)[C@H]2O)C=CC1.[H+]
Status: approved, chemically balanced.
Gene Ontology function: GO:0008106 alcohol dehydrogenase (NADP+) activity
Cross-references: MetaCyc RXN-23191
Specific form of: an alditol + NADP(+) = an aldose + NADPH + H(+) (RHEA:12789)

Enzymes curated in Swiss-Prot (6 proteins, 6 organisms):
- Homo sapiens (Human): AKR1B1, Aldo-keto reductase family 1 member B1 (P15121; experimental; PMID:4402695)
- Bos taurus (Bovine): AKR1B1, Aldo-keto reductase family 1 member B1 (P16116; by similarity)
- Mus musculus (Mouse): Akr1b1, Aldo-keto reductase family 1 member B1 (P45376; by similarity)
- Oryctolagus cuniculus (Rabbit): AKR1B1, Aldo-keto reductase family 1 member B1 (P15122; by similarity)
- Rattus norvegicus (Rat): Akr1b1, Aldo-keto reductase family 1 member B1 (P07943; by similarity)
- Sus scrofa (Pig): AKR1B1, Aldo-keto reductase family 1 member B1 (P80276; by similarity)

Literature: PMID:31511322, PMID:4402695
